Calcitriol
Rattus, Comparative Toxicogenomics Database, MeSH D002117

Calcitriol results in increased expression of mRNA:
- FGF23 (PMID 16020653)
